Cellulose (part 1 of 17)
Mus musculus, Comparative Toxicogenomics Database, MeSH D002482

Interactions in context:
- [perfluorooctane sulfonic acid co-treated with Cellulose] results in decreased expression of A1BG mRNA (PMID 36331819)
- [perfluorooctane sulfonic acid co-treated with Cellulose] results in increased expression of A2ML1 mRNA (PMID 36331819)
- [perfluorooctane sulfonic acid co-treated with Cellulose] results in increased expression of AAAS mRNA (PMID 36331819)
- [perfluorooctane sulfonic acid co-treated with Cellulose] results in decreased expression of AAR2 mRNA (PMID 36331819)
- [perfluorooctane sulfonic acid co-treated with Cellulose] results in decreased expression of AARS1 mRNA (PMID 36331819)
- [perfluorooctane sulfonic acid co-treated with Cellulose] results in increased expression of AATF mRNA (PMID 36331819)
- [perfluorooctane sulfonic acid co-treated with Cellulose] results in decreased expression of AATK mRNA (PMID 36331819)
- [perfluorooctane sulfonic acid co-treated with Cellulose] results in decreased expression of ABAT mRNA (PMID 36331819)
- [perfluorooctane sulfonic acid co-treated with Cellulose] results in decreased expression of ABCA2 mRNA (PMID 36331819)
- [perfluorooctane sulfonic acid co-treated with Cellulose] results in decreased expression of ABCA3 mRNA (PMID 36331819)
- [perfluorooctane sulfonic acid co-treated with Cellulose] results in decreased expression of ABCA6 mRNA (PMID 36331819)
- [perfluorooctane sulfonic acid co-treated with Cellulose] results in decreased expression of ABCA7 mRNA (PMID 36331819)
- [perfluorooctane sulfonic acid co-treated with Cellulose] results in increased expression of ABCA8B mRNA (PMID 36331819)
- [perfluorooctane sulfonic acid co-treated with Cellulose] results in decreased expression of ABCB10 mRNA (PMID 36331819)
- [perfluorooctane sulfonic acid co-treated with Cellulose] results in increased expression of ABCB1A mRNA (PMID 36331819)
- [perfluorooctane sulfonic acid co-treated with Cellulose] results in decreased expression of ABCB4 mRNA (PMID 36331819)
- [perfluorooctane sulfonic acid co-treated with Cellulose] results in increased expression of ABCB6 mRNA (PMID 36331819)
- [perfluorooctane sulfonic acid co-treated with Cellulose] results in decreased expression of ABCB7 mRNA (PMID 36331819)
- [perfluorooctane sulfonic acid co-treated with Cellulose] results in increased expression of ABCB8 mRNA (PMID 36331819)
- [perfluorooctane sulfonic acid co-treated with Cellulose] results in increased expression of ABCC12 mRNA (PMID 36331819)
- [perfluorooctane sulfonic acid co-treated with Cellulose] results in increased expression of ABCC2 mRNA (PMID 36331819)
- [perfluorooctane sulfonic acid co-treated with Cellulose] results in increased expression of ABCC3 mRNA (PMID 36331819)
- [perfluorooctane sulfonic acid co-treated with Cellulose] results in increased expression of ABCC4 mRNA (PMID 36331819)
- [perfluorooctane sulfonic acid co-treated with Cellulose] results in increased expression of ABCC5 mRNA (PMID 36331819)
- [perfluorooctane sulfonic acid co-treated with Cellulose] results in increased expression of ABCD1 mRNA (PMID 36331819)
- [perfluorooctane sulfonic acid co-treated with Cellulose] results in decreased expression of ABCF2 mRNA (PMID 36331819)
- [perfluorooctane sulfonic acid co-treated with Cellulose] results in decreased expression of ABCF3 mRNA (PMID 36331819)
- [perfluorooctane sulfonic acid co-treated with Cellulose] results in increased expression of ABCG1 mRNA (PMID 36331819)
- [perfluorooctane sulfonic acid co-treated with Cellulose] results in increased expression of ABCG2 mRNA (PMID 36331819)
- [perfluorooctane sulfonic acid co-treated with Cellulose] results in increased expression of ABHD10 mRNA (PMID 36331819)
- [perfluorooctane sulfonic acid co-treated with Cellulose] results in increased expression of ABHD11 mRNA (PMID 36331819)
- [perfluorooctane sulfonic acid co-treated with Cellulose] results in decreased expression of ABHD13 mRNA (PMID 36331819)
- [perfluorooctane sulfonic acid co-treated with Cellulose] results in increased expression of ABHD17A mRNA (PMID 36331819)
- [perfluorooctane sulfonic acid co-treated with Cellulose] results in increased expression of ABHD3 mRNA (PMID 36331819)
- [perfluorooctane sulfonic acid co-treated with Cellulose] results in increased expression of ABHD4 mRNA (PMID 36331819)
- [perfluorooctane sulfonic acid co-treated with Cellulose] results in increased expression of ABHD6 mRNA (PMID 36331819)
- [perfluorooctane sulfonic acid co-treated with Cellulose] results in decreased expression of ABI3BP mRNA (PMID 36331819)
- [perfluorooctane sulfonic acid co-treated with Cellulose] results in increased expression of ABLIM1 mRNA (PMID 36331819)
- [perfluorooctane sulfonic acid co-treated with Cellulose] results in decreased expression of ABLIM3 mRNA (PMID 36331819)
- [perfluorooctane sulfonic acid co-treated with Cellulose] results in increased expression of ABR mRNA (PMID 36331819)
- [perfluorooctane sulfonic acid co-treated with Cellulose] results in increased expression of ABRAXAS1 mRNA (PMID 36331819)
- [perfluorooctane sulfonic acid co-treated with Cellulose] results in decreased expression of ABT1 mRNA (PMID 36331819)
- [perfluorooctane sulfonic acid co-treated with Cellulose] results in decreased expression of ABTB2 mRNA (PMID 36331819)
- [perfluorooctane sulfonic acid co-treated with Cellulose] results in increased expression of ACAA1A mRNA (PMID 36331819)
- [perfluorooctane sulfonic acid co-treated with Cellulose] results in increased expression of ACAA1B mRNA (PMID 36331819)
- [perfluorooctane sulfonic acid co-treated with Cellulose] results in increased expression of ACACA mRNA (PMID 36331819)
- [perfluorooctane sulfonic acid co-treated with Cellulose] results in decreased expression of ACACB mRNA (PMID 36331819)
- [perfluorooctane sulfonic acid co-treated with Cellulose] results in increased expression of ACAD10 mRNA (PMID 36331819)
- [perfluorooctane sulfonic acid co-treated with Cellulose] results in increased expression of ACAD12 mRNA (PMID 36331819)
- [perfluorooctane sulfonic acid co-treated with Cellulose] results in decreased expression of ACAD8 mRNA (PMID 36331819)
- [perfluorooctane sulfonic acid co-treated with Cellulose] results in increased expression of ACADL mRNA (PMID 36331819)
- [perfluorooctane sulfonic acid co-treated with Cellulose] results in increased expression of ACADM mRNA (PMID 36331819)
- [perfluorooctane sulfonic acid co-treated with Cellulose] results in increased expression of ACADS mRNA (PMID 36331819)
- [perfluorooctane sulfonic acid co-treated with Cellulose] results in decreased expression of ACADSB mRNA (PMID 36331819)
- [perfluorooctane sulfonic acid co-treated with Cellulose] results in increased expression of ACAT3 mRNA (PMID 36331819)
- [perfluorooctane sulfonic acid co-treated with Cellulose] results in decreased expression of ACBD4 mRNA (PMID 36331819)
- [perfluorooctane sulfonic acid co-treated with Cellulose] results in decreased expression of ACBD5 mRNA (PMID 36331819)
- [perfluorooctane sulfonic acid co-treated with Cellulose] results in increased expression of ACCS mRNA (PMID 36331819)
- [perfluorooctane sulfonic acid co-treated with Cellulose] results in increased expression of ACER2 mRNA (PMID 36331819)
- [perfluorooctane sulfonic acid co-treated with Cellulose] results in increased expression of ACER3 mRNA (PMID 36331819)
- [perfluorooctane sulfonic acid co-treated with Cellulose] results in decreased expression of ACKR2 mRNA (PMID 36331819)
- [perfluorooctane sulfonic acid co-treated with Cellulose] results in decreased expression of ACLY mRNA (PMID 36331819)
- [perfluorooctane sulfonic acid co-treated with Cellulose] results in decreased expression of ACNAT1 mRNA (PMID 36331819)
- [perfluorooctane sulfonic acid co-treated with Cellulose] results in increased expression of ACO1 mRNA (PMID 36331819)
- [perfluorooctane sulfonic acid co-treated with Cellulose] results in increased expression of ACO2 mRNA (PMID 36331819)
- [perfluorooctane sulfonic acid co-treated with Cellulose] results in increased expression of ACOT1 mRNA (PMID 36331819)
- [perfluorooctane sulfonic acid co-treated with Cellulose] results in increased expression of ACOT13 mRNA (PMID 36331819)
- [perfluorooctane sulfonic acid co-treated with Cellulose] results in increased expression of ACOT2 mRNA (PMID 36331819)
- [perfluorooctane sulfonic acid co-treated with Cellulose] results in increased expression of ACOT3 mRNA (PMID 36331819)
- [perfluorooctane sulfonic acid co-treated with Cellulose] results in increased expression of ACOT6 mRNA (PMID 36331819)
- [perfluorooctane sulfonic acid co-treated with Cellulose] results in increased expression of ACOT9 mRNA (PMID 36331819)
- [perfluorooctane sulfonic acid co-treated with Cellulose] results in increased expression of ACOX1 mRNA (PMID 36331819)
- [perfluorooctane sulfonic acid co-treated with Cellulose] results in increased expression of ACOX2 mRNA (PMID 36331819)
- [perfluorooctane sulfonic acid co-treated with Cellulose] results in decreased expression of ACOX3 mRNA (PMID 36331819)
- [perfluorooctane sulfonic acid co-treated with Cellulose] results in increased expression of ACP6 mRNA (PMID 36331819)
- [perfluorooctane sulfonic acid co-treated with Cellulose] results in increased expression of ACSF2 mRNA (PMID 36331819)
- [perfluorooctane sulfonic acid co-treated with Cellulose] results in increased expression of ACSF3 mRNA (PMID 36331819)
- [perfluorooctane sulfonic acid co-treated with Cellulose] results in decreased expression of ACSL1 mRNA (PMID 36331819)
- [perfluorooctane sulfonic acid co-treated with Cellulose] results in decreased expression of ACSL6 mRNA (PMID 36331819)
- [perfluorooctane sulfonic acid co-treated with Cellulose] results in decreased expression of ACSM3 mRNA (PMID 36331819)
- [perfluorooctane sulfonic acid co-treated with Cellulose] results in decreased expression of ACSS3 mRNA (PMID 36331819)
- [perfluorooctane sulfonic acid co-treated with Cellulose] results in increased expression of ACTC1 mRNA (PMID 36331819)
- [perfluorooctane sulfonic acid co-treated with Cellulose] results in increased expression of ACTN1 mRNA (PMID 36331819)
- [perfluorooctane sulfonic acid co-treated with Cellulose] results in decreased expression of ACTN4 mRNA (PMID 36331819)
- [perfluorooctane sulfonic acid co-treated with Cellulose] results in increased expression of ACYP1 mRNA (PMID 36331819)
- [perfluorooctane sulfonic acid co-treated with Cellulose] results in increased expression of ACYP2 mRNA (PMID 36331819)
- [perfluorooctane sulfonic acid co-treated with Cellulose] results in increased expression of ADAM11 mRNA (PMID 36331819)
- [perfluorooctane sulfonic acid co-treated with Cellulose] results in decreased expression of ADAM22 mRNA (PMID 36331819)
- [perfluorooctane sulfonic acid co-treated with Cellulose] results in increased expression of ADAM32 mRNA (PMID 36331819)
- [perfluorooctane sulfonic acid co-treated with Cellulose] results in increased expression of ADAM8 mRNA (PMID 36331819)
- [perfluorooctane sulfonic acid co-treated with Cellulose] results in decreased expression of ADAM9 mRNA (PMID 36331819)
- [perfluorooctane sulfonic acid co-treated with Cellulose] results in decreased expression of ADAMTS1 mRNA (PMID 36331819)
- [perfluorooctane sulfonic acid co-treated with Cellulose] results in increased expression of ADAMTS13 mRNA (PMID 36331819)
- [perfluorooctane sulfonic acid co-treated with Cellulose] results in increased expression of ADAMTS7 mRNA (PMID 36331819)
- [perfluorooctane sulfonic acid co-treated with Cellulose] results in decreased expression of ADAR mRNA (PMID 36331819)
- [perfluorooctane sulfonic acid co-treated with Cellulose] results in increased expression of ADARB1 mRNA (PMID 36331819)
- [perfluorooctane sulfonic acid co-treated with Cellulose] results in decreased expression of ADCK2 mRNA (PMID 36331819)
- [perfluorooctane sulfonic acid co-treated with Cellulose] results in decreased expression of ADCY1 mRNA (PMID 36331819)
- [perfluorooctane sulfonic acid co-treated with Cellulose] results in decreased expression of ADCY3 mRNA (PMID 36331819)
- [perfluorooctane sulfonic acid co-treated with Cellulose] results in decreased expression of ADCY6 mRNA (PMID 36331819)
- [perfluorooctane sulfonic acid co-treated with Cellulose] results in decreased expression of ADCY9 mRNA (PMID 36331819)
- [perfluorooctane sulfonic acid co-treated with Cellulose] results in decreased expression of ADGRA3 mRNA (PMID 36331819)
- [perfluorooctane sulfonic acid co-treated with Cellulose] results in decreased expression of ADGRF1 mRNA (PMID 36331819)
- [perfluorooctane sulfonic acid co-treated with Cellulose] results in increased expression of ADGRG3 mRNA (PMID 36331819)
- [perfluorooctane sulfonic acid co-treated with Cellulose] results in decreased expression of ADGRV1 mRNA (PMID 36331819)
- [perfluorooctane sulfonic acid co-treated with Cellulose] results in increased expression of ADH1 mRNA (PMID 36331819)
- [perfluorooctane sulfonic acid co-treated with Cellulose] results in decreased expression of ADH4 mRNA (PMID 36331819)
- [perfluorooctane sulfonic acid co-treated with Cellulose] results in decreased expression of ADH6-PS1 mRNA (PMID 36331819)
- [perfluorooctane sulfonic acid co-treated with Cellulose] results in decreased expression of ADH7 mRNA (PMID 36331819)
- [perfluorooctane sulfonic acid co-treated with Cellulose] results in increased expression of ADHFE1 mRNA (PMID 36331819)
- [perfluorooctane sulfonic acid co-treated with Cellulose] results in decreased expression of ADIPOR2 mRNA (PMID 36331819)
- [perfluorooctane sulfonic acid co-treated with Cellulose] results in decreased expression of ADK mRNA (PMID 36331819)
- [perfluorooctane sulfonic acid co-treated with Cellulose] results in increased expression of ADORA1 mRNA (PMID 36331819)
- [perfluorooctane sulfonic acid co-treated with Cellulose] results in increased expression of ADPRHL2 mRNA (PMID 36331819)
- [perfluorooctane sulfonic acid co-treated with Cellulose] results in increased expression of ADPRM mRNA (PMID 36331819)
- [perfluorooctane sulfonic acid co-treated with Cellulose] results in decreased expression of ADRA1A mRNA (PMID 36331819)
- [perfluorooctane sulfonic acid co-treated with Cellulose] results in increased expression of ADRM1 mRNA (PMID 36331819)
- [perfluorooctane sulfonic acid co-treated with Cellulose] results in increased expression of ADSL mRNA (PMID 36331819)
- [perfluorooctane sulfonic acid co-treated with Cellulose] results in increased expression of ADSS1 mRNA (PMID 36331819)
- [perfluorooctane sulfonic acid co-treated with Cellulose] results in increased expression of ADSS2 mRNA (PMID 36331819)
- [perfluorooctane sulfonic acid co-treated with Cellulose] results in increased expression of AEBP2 mRNA (PMID 36331819)
- [perfluorooctane sulfonic acid co-treated with Cellulose] results in decreased expression of AFF1 mRNA (PMID 36331819)
- [perfluorooctane sulfonic acid co-treated with Cellulose] results in decreased expression of AFF4 mRNA (PMID 36331819)
- [perfluorooctane sulfonic acid co-treated with Cellulose] results in increased expression of AFG3L1 mRNA (PMID 36331819)
- [perfluorooctane sulfonic acid co-treated with Cellulose] results in increased expression of AFG3L2 mRNA (PMID 36331819)
- [perfluorooctane sulfonic acid co-treated with Cellulose] results in decreased expression of AFM mRNA (PMID 36331819)
- [perfluorooctane sulfonic acid co-treated with Cellulose] results in decreased expression of AGAP2 mRNA (PMID 36331819)
- [perfluorooctane sulfonic acid co-treated with Cellulose] results in decreased expression of AGGF1 mRNA (PMID 36331819)
- [perfluorooctane sulfonic acid co-treated with Cellulose] results in decreased expression of AGO1 mRNA (PMID 36331819)
- [perfluorooctane sulfonic acid co-treated with Cellulose] results in decreased expression of AGPAT2 mRNA (PMID 36331819)
- [perfluorooctane sulfonic acid co-treated with Cellulose] results in increased expression of AGPAT5 mRNA (PMID 36331819)
- [perfluorooctane sulfonic acid co-treated with Cellulose] results in decreased expression of AGT mRNA (PMID 36331819)
- [perfluorooctane sulfonic acid co-treated with Cellulose] results in decreased expression of AGTR1A mRNA (PMID 36331819)
- [perfluorooctane sulfonic acid co-treated with Cellulose] results in decreased expression of AGXT mRNA (PMID 36331819)
- [perfluorooctane sulfonic acid co-treated with Cellulose] results in increased expression of AGXT2 mRNA (PMID 36331819)
- [perfluorooctane sulfonic acid co-treated with Cellulose] results in decreased expression of AHCY mRNA (PMID 36331819)
- [perfluorooctane sulfonic acid co-treated with Cellulose] results in increased expression of AHSA1 mRNA (PMID 36331819)
- [perfluorooctane sulfonic acid co-treated with Cellulose] results in decreased expression of AHSG mRNA (PMID 36331819)
- [perfluorooctane sulfonic acid co-treated with Cellulose] results in increased expression of AIF1 mRNA (PMID 36331819)
- [perfluorooctane sulfonic acid co-treated with Cellulose] results in increased expression of AIFM1 mRNA (PMID 36331819)
- [perfluorooctane sulfonic acid co-treated with Cellulose] results in increased expression of AIFM2 mRNA (PMID 36331819)
- [perfluorooctane sulfonic acid co-treated with Cellulose] results in increased expression of AIG1 mRNA (PMID 36331819)
- [perfluorooctane sulfonic acid co-treated with Cellulose] results in increased expression of AJUBA mRNA (PMID 36331819)
- [perfluorooctane sulfonic acid co-treated with Cellulose] results in decreased expression of AKAP1 mRNA (PMID 36331819)
- [perfluorooctane sulfonic acid co-treated with Cellulose] results in decreased expression of AKAP13 mRNA (PMID 36331819)
- [perfluorooctane sulfonic acid co-treated with Cellulose] results in increased expression of AKAP7 mRNA (PMID 36331819)
- [perfluorooctane sulfonic acid co-treated with Cellulose] results in increased expression of AKIP1 mRNA (PMID 36331819)
- [perfluorooctane sulfonic acid co-treated with Cellulose] results in decreased expression of AKIRIN1 mRNA (PMID 36331819)
- [perfluorooctane sulfonic acid co-treated with Cellulose] results in increased expression of AKR1A1 mRNA (PMID 36331819)
- [perfluorooctane sulfonic acid co-treated with Cellulose] results in increased expression of AKR1B1 mRNA (PMID 36331819)
- [perfluorooctane sulfonic acid co-treated with Cellulose] results in increased expression of AKR1B7 mRNA (PMID 36331819)
- [perfluorooctane sulfonic acid co-treated with Cellulose] results in increased expression of AKR1C19 mRNA (PMID 36331819)
- [perfluorooctane sulfonic acid co-treated with Cellulose] results in decreased expression of AKR1C20 mRNA (PMID 36331819)
- [perfluorooctane sulfonic acid co-treated with Cellulose] results in increased expression of AKT1S1 mRNA (PMID 36331819)
- [perfluorooctane sulfonic acid co-treated with Cellulose] results in decreased expression of AKT2 mRNA (PMID 36331819)
- [perfluorooctane sulfonic acid co-treated with Cellulose] results in increased expression of ALAS1 mRNA (PMID 36331819)
- [perfluorooctane sulfonic acid co-treated with Cellulose] results in decreased expression of ALAS2 mRNA (PMID 36331819)
- [perfluorooctane sulfonic acid co-treated with Cellulose] results in decreased expression of ALB mRNA (PMID 36331819)
- [perfluorooctane sulfonic acid co-treated with Cellulose] results in increased expression of ALDH1A1 mRNA (PMID 36331819)
- [perfluorooctane sulfonic acid co-treated with Cellulose] results in increased expression of ALDH1A7 mRNA (PMID 36331819)
- [perfluorooctane sulfonic acid co-treated with Cellulose] results in increased expression of ALDH1B1 mRNA (PMID 36331819)
- [perfluorooctane sulfonic acid co-treated with Cellulose] results in decreased expression of ALDH2 mRNA (PMID 36331819)
- [perfluorooctane sulfonic acid co-treated with Cellulose] results in increased expression of ALDH3A2 mRNA (PMID 36331819)
- [perfluorooctane sulfonic acid co-treated with Cellulose] results in increased expression of ALDH3B1 mRNA (PMID 36331819)
- [perfluorooctane sulfonic acid co-treated with Cellulose] results in increased expression of ALDH5A1 mRNA (PMID 36331819)
- [perfluorooctane sulfonic acid co-treated with Cellulose] results in increased expression of ALDH7A1 mRNA (PMID 36331819)
- [perfluorooctane sulfonic acid co-treated with Cellulose] results in increased expression of ALDH9A1 mRNA (PMID 36331819)
- [perfluorooctane sulfonic acid co-treated with Cellulose] results in increased expression of ALDOA mRNA (PMID 36331819)
- [perfluorooctane sulfonic acid co-treated with Cellulose] results in increased expression of ALG2 mRNA (PMID 36331819)
- [perfluorooctane sulfonic acid co-treated with Cellulose] results in increased expression of ALG3 mRNA (PMID 36331819)
- [perfluorooctane sulfonic acid co-treated with Cellulose] results in increased expression of ALG5 mRNA (PMID 36331819)
- [perfluorooctane sulfonic acid co-treated with Cellulose] results in increased expression of ALG8 mRNA (PMID 36331819)
- [perfluorooctane sulfonic acid co-treated with Cellulose] results in increased expression of ALG9 mRNA (PMID 36331819)
- [perfluorooctane sulfonic acid co-treated with Cellulose] results in increased expression of ALKBH3 mRNA (PMID 36331819)
- [perfluorooctane sulfonic acid co-treated with Cellulose] results in decreased expression of ALKBH5 mRNA (PMID 36331819)
- [perfluorooctane sulfonic acid co-treated with Cellulose] results in increased expression of ALKBH6 mRNA (PMID 36331819)
- [perfluorooctane sulfonic acid co-treated with Cellulose] results in decreased expression of ALPK1 mRNA (PMID 36331819)
- [perfluorooctane sulfonic acid co-treated with Cellulose] results in increased expression of ALPL mRNA (PMID 36331819)
- [perfluorooctane sulfonic acid co-treated with Cellulose] results in decreased expression of ALS2 mRNA (PMID 36331819)
- [perfluorooctane sulfonic acid co-treated with Cellulose] results in decreased expression of AMACR mRNA (PMID 36331819)
- [perfluorooctane sulfonic acid co-treated with Cellulose] results in increased expression of AMDHD2 mRNA (PMID 36331819)
- [perfluorooctane sulfonic acid co-treated with Cellulose] results in decreased expression of AMFR mRNA (PMID 36331819)
- [perfluorooctane sulfonic acid co-treated with Cellulose] results in increased expression of AMHR2 mRNA (PMID 36331819)
- [perfluorooctane sulfonic acid co-treated with Cellulose] results in decreased expression of AMIGO1 mRNA (PMID 36331819)
- [perfluorooctane sulfonic acid co-treated with Cellulose] results in decreased expression of AMIGO3 mRNA (PMID 36331819)
- [perfluorooctane sulfonic acid co-treated with Cellulose] results in increased expression of AMN mRNA (PMID 36331819)
- [perfluorooctane sulfonic acid co-treated with Cellulose] results in increased expression of AMN1 mRNA (PMID 36331819)
- [perfluorooctane sulfonic acid co-treated with Cellulose] results in increased expression of AMOT mRNA (PMID 36331819)
- [perfluorooctane sulfonic acid co-treated with Cellulose] results in decreased expression of AMY1 mRNA (PMID 36331819)
- [perfluorooctane sulfonic acid co-treated with Cellulose] results in increased expression of AMZ2 mRNA (PMID 36331819)
- [perfluorooctane sulfonic acid co-treated with Cellulose] results in increased expression of ANAPC10 mRNA (PMID 36331819)
- [perfluorooctane sulfonic acid co-treated with Cellulose] results in increased expression of ANAPC13 mRNA (PMID 36331819)
- [perfluorooctane sulfonic acid co-treated with Cellulose] results in increased expression of ANAPC16 mRNA (PMID 36331819)
- [perfluorooctane sulfonic acid co-treated with Cellulose] results in decreased expression of ANG mRNA (PMID 36331819)
- [perfluorooctane sulfonic acid co-treated with Cellulose] results in increased expression of ANGPT2 mRNA (PMID 36331819)
- [perfluorooctane sulfonic acid co-treated with Cellulose] results in increased expression of ANGPTL3 mRNA (PMID 36331819)
- [perfluorooctane sulfonic acid co-treated with Cellulose] results in decreased expression of ANGPTL4 mRNA (PMID 36331819)
- [perfluorooctane sulfonic acid co-treated with Cellulose] results in increased expression of ANK3 mRNA (PMID 36331819)
- [perfluorooctane sulfonic acid co-treated with Cellulose] results in decreased expression of ANKIB1 mRNA (PMID 36331819)
- [perfluorooctane sulfonic acid co-treated with Cellulose] results in increased expression of ANKRD10 mRNA (PMID 36331819)
- [perfluorooctane sulfonic acid co-treated with Cellulose] results in decreased expression of ANKRD13A mRNA (PMID 36331819)
- [perfluorooctane sulfonic acid co-treated with Cellulose] results in decreased expression of ANKRD33B mRNA (PMID 36331819)
- [perfluorooctane sulfonic acid co-treated with Cellulose] results in decreased expression of ANKRD46 mRNA (PMID 36331819)
- [perfluorooctane sulfonic acid co-treated with Cellulose] results in decreased expression of ANKRD50 mRNA (PMID 36331819)
- [perfluorooctane sulfonic acid co-treated with Cellulose] results in decreased expression of ANKRD52 mRNA (PMID 36331819)
- [perfluorooctane sulfonic acid co-treated with Cellulose] results in decreased expression of ANKS1 mRNA (PMID 36331819)
- [perfluorooctane sulfonic acid co-treated with Cellulose] results in decreased expression of ANKS3 mRNA (PMID 36331819)
- [perfluorooctane sulfonic acid co-treated with Cellulose] results in increased expression of ANKS6 mRNA (PMID 36331819)
- [perfluorooctane sulfonic acid co-treated with Cellulose] results in decreased expression of ANKZF1 mRNA (PMID 36331819)
- [perfluorooctane sulfonic acid co-treated with Cellulose] results in increased expression of ANO10 mRNA (PMID 36331819)
- [perfluorooctane sulfonic acid co-treated with Cellulose] results in increased expression of ANP32A mRNA (PMID 36331819)
- [perfluorooctane sulfonic acid co-treated with Cellulose] results in increased expression of ANP32B mRNA (PMID 36331819)
- [perfluorooctane sulfonic acid co-treated with Cellulose] results in increased expression of ANPEP mRNA (PMID 36331819)
- [perfluorooctane sulfonic acid co-treated with Cellulose] results in increased expression of ANTXR2 mRNA (PMID 36331819)
- [perfluorooctane sulfonic acid co-treated with Cellulose] results in decreased expression of ANXA11 mRNA (PMID 36331819)
- [perfluorooctane sulfonic acid co-treated with Cellulose] results in increased expression of ANXA13 mRNA (PMID 36331819)
- [perfluorooctane sulfonic acid co-treated with Cellulose] results in increased expression of ANXA2 mRNA (PMID 36331819)
- [perfluorooctane sulfonic acid co-treated with Cellulose] results in increased expression of ANXA4 mRNA (PMID 36331819)
- [perfluorooctane sulfonic acid co-treated with Cellulose] results in increased expression of ANXA5 mRNA (PMID 36331819)
- [perfluorooctane sulfonic acid co-treated with Cellulose] results in increased expression of ANXA6 mRNA (PMID 36331819)
- [perfluorooctane sulfonic acid co-treated with Cellulose] results in increased expression of ANXA7 mRNA (PMID 36331819)
- [perfluorooctane sulfonic acid co-treated with Cellulose] results in increased expression of AOAH mRNA (PMID 36331819)
- [perfluorooctane sulfonic acid co-treated with Cellulose] results in increased expression of AOX1 mRNA (PMID 36331819)
- [perfluorooctane sulfonic acid co-treated with Cellulose] results in decreased expression of AOX3 mRNA (PMID 36331819)
- [perfluorooctane sulfonic acid co-treated with Cellulose] results in decreased expression of AP1G1 mRNA (PMID 36331819)
- [perfluorooctane sulfonic acid co-treated with Cellulose] results in increased expression of AP1S1 mRNA (PMID 36331819)
- [perfluorooctane sulfonic acid co-treated with Cellulose] results in increased expression of AP1S2 mRNA (PMID 36331819)
- [perfluorooctane sulfonic acid co-treated with Cellulose] results in increased expression of AP3B1 mRNA (PMID 36331819)
- [perfluorooctane sulfonic acid co-treated with Cellulose] results in decreased expression of AP3D1 mRNA (PMID 36331819)
- [perfluorooctane sulfonic acid co-treated with Cellulose] results in increased expression of AP3S2 mRNA (PMID 36331819)
- [perfluorooctane sulfonic acid co-treated with Cellulose] results in increased expression of APBB1IP mRNA (PMID 36331819)
- [perfluorooctane sulfonic acid co-treated with Cellulose] results in decreased expression of APEX2 mRNA (PMID 36331819)
- [perfluorooctane sulfonic acid co-treated with Cellulose] results in decreased expression of APOA1 mRNA (PMID 36331819)
- [perfluorooctane sulfonic acid co-treated with Cellulose] results in decreased expression of APOA4 mRNA (PMID 36331819)
- [perfluorooctane sulfonic acid co-treated with Cellulose] results in decreased expression of APOA5 mRNA (PMID 36331819)
- [perfluorooctane sulfonic acid co-treated with Cellulose] results in decreased expression of APOB mRNA (PMID 36331819)
